# EIF3 complex (EIF3A, EIF3B, EIF3G, EIF3I, EIF3C)

Organism: Homo sapiens
Source: CORUM
Cell line: HeLa cells, HEK293 cells
Purification: pull down
Reference: PMID 14688252

EIF3b appears to be a central scaffolding subunit. EIF3c is able to associate with the four-subunit eIF3 subcomplex, but does so only weakly under these expression and purification conditions.

Subunits (5):
- EIF3B (eukaryotic translation initiation factor 3 subunit B): Eukaryotic translation initiation factor 3 subunit B
- EIF3C (eukaryotic translation initiation factor 3 subunit C): Eukaryotic translation initiation factor 3 subunit C
- EIF3I (eukaryotic translation initiation factor 3 subunit I): Eukaryotic translation initiation factor 3 subunit I
- EIF3G (eukaryotic translation initiation factor 3 subunit G): Eukaryotic translation initiation factor 3 subunit G
- EIF3A (eukaryotic translation initiation factor 3 subunit A): Eukaryotic translation initiation factor 3 subunit A

Functions: translational initiation
